Kinetic measurements of one enzymatic reaction
Zoogloea ramigera: acetyl-CoA C-acetyltransferase (EC 2.3.1.9).
  forward direction; recombinant; pH 8.1; kcat/Km(Acetoacetyl-S-homopantetheine 12-pivalate) 7e+05 M^-1 s^-1, Vmax 0.004 mol s^-1 g^-1, Km(Acetoacetyl-S-homopantetheine 12-pivalate) 0.00025 M, kcat 177 s^-1

Reaction: Coenzyme A + Acetoacetyl-S-homopantetheine 12-pivalate <-> Acetyl-CoA + Acetyl-S-homopantetheine 12-pivalate (SABIO-RK)